beta-aspartyl-N-acetylglucosaminidase
Rhea reaction RHEA:12324

Enzyme classification: EC 3.2.2.11, beta-aspartyl-N-acetylglucosaminidase
Equation: N(4)-(beta-N-acetyl-D-glucosaminyl)-L-asparagine + H2O = N-acetyl-D-glucosamine + L-asparagine
Left side:
- N(4)-(beta-N-acetyl-D-glucosaminyl)-L-asparagine [N4-(β-N-acetyl-D-glucosaminyl)-L-asparagine zwitterion]: CHEBI:58080; formula C12H21N3O8, charge 0; SMILES CC(=O)N[C@@H]1[C@@H](O)[C@H](O)[C@@H](CO)O[C@H]1NC(=O)C[C@H]([NH3+])C(=O)[O-]
- H2O [water]: CHEBI:15377; formula H2O, charge 0; SMILES O
Right side:
- N-acetyl-D-glucosamine: CHEBI:506227; formula C8H15NO6, charge 0; SMILES CC(=O)N[C@H]1C(O)O[C@H](CO)[C@@H](O)[C@@H]1O
- L-asparagine [L-asparagine zwitterion]: CHEBI:58048; formula C4H8N2O3, charge 0; SMILES NC(=O)C[C@H]([NH3+])C(=O)[O-]
Reaction SMILES (left to right): CC(=O)N[C@@H]1[C@@H](O)[C@H](O)[C@@H](CO)O[C@H]1NC(=O)C[C@H]([NH3+])C(=O)[O-].[H]O[H]>>CC(=O)N[C@H]1C(O)O[C@H](CO)[C@@H](O)[C@@H]1O.NC(=O)C[C@H]([NH3+])C(=O)[O-]
Status: approved, chemically balanced.
Gene Ontology function: GO:0047406 beta-aspartyl-N-acetylglucosaminidase activity
Cross-references: MetaCyc 3.2.2.11-RXN; KEGG R01266
Comment: Published in: Eylar, E.H. and Murakami, M. beta-Aspartyl-N-acetylglucosaminidase from epididymis. Methods Enzymol. 8 (1966) 597–600.
